Hierarchy: ICD-11 International Classification of Diseases (part 13 of 21)
KEGG BRITE hierarchy br08411

20 Developmental anomalies:
      LA87 Congenital anomaly of an atrioventricular valve or atrioventricular septum
        LA87.0 Congenital anomaly of tricuspid valve
          LA87.00 Congenital tricuspid regurgitation
          LA87.01 Congenital tricuspid valvar stenosis
          LA87.02 Dysplasia of tricuspid valve
          LA87.03 Ebstein malformation of tricuspid valve
          LA87.0Y Other specified congenital anomaly of tricuspid valve
          LA87.0Z Congenital anomaly of tricuspid valve, unspecified
        LA87.1 Congenital anomaly of mitral valve
          LA87.10 Congenital mitral regurgitation
          LA87.11 Congenital mitral valvar stenosis
          LA87.12 Dysplasia of mitral valve
          LA87.13 Congenital anomaly of mitral subvalvar apparatus
          LA87.1Y Other specified congenital anomaly of mitral valve
          LA87.1Z Congenital anomaly of mitral valve, unspecified
        LA87.3 Common atrioventricular junction without an atrioventricular septal defect
        LA87.4 Common atrioventricular junction with atrioventricular septal defect
          LA87.40 Atrioventricular septal defect with communication at the atrial level only
          LA87.41 Atrioventricular septal defect with communication at the ventricular level only
          LA87.42 Atrioventricular septal defect with communication at atrial level and restrictive communication at ventricular level
          LA87.43 Atrioventricular septal defect with communication at atrial level and unrestrictive communication at ventricular level
          LA87.44 Atrioventricular septal defect with ventricular imbalance
          LA87.45 Atrioventricular septal defect and tetralogy of Fallot
          LA87.4Y Other specified common atrioventricular junction with atrioventricular septal defect
          LA87.4Z Common atrioventricular junction with atrioventricular septal defect, unspecified
        LA87.Y Other specified congenital anomaly of an atrioventricular valve or atrioventricular septum
        LA87.Z Congenital anomaly of an atrioventricular valve or atrioventricular septum, unspecified
      LA88 Congenital anomaly of a ventricle or the ventricular septum
        LA88.0 Congenital right ventricular outflow tract obstruction
        LA88.1 Double chambered right ventricle
        LA88.2 Tetralogy of Fallot
          LA88.20 Tetralogy of Fallot with absent pulmonary valve syndrome
          LA88.21 Tetralogy of Fallot with pulmonary atresia
          LA88.22 Tetralogy of Fallot with pulmonary atresia and systemic-to-pulmonary collateral artery
          LA88.2Y Other specified tetralogy of Fallot
          LA88.2Z Tetralogy of Fallot, unspecified
        LA88.3 Congenital left ventricular outflow tract obstruction
        LA88.4 Ventricular septal defect
          LA88.40 Trabecular muscular ventricular septal defect
          LA88.41 Perimembranous central ventricular septal defect
          LA88.42 Ventricular septal defect haemodynamically insignificant
          LA88.4Y Other specified ventricular septal defect
          LA88.4Z Ventricular septal defect, unspecified
        LA88.Y Other specified congenital anomaly of a ventricle or the ventricular septum
        LA88.Z Congenital anomaly of a ventricle or the ventricular septum, unspecified
      LA89 Functionally univentricular heart
        LA89.0 Double inlet atrioventricular connection
        LA89.1 Tricuspid atresia
        LA89.2 Mitral atresia
        LA89.3 Hypoplastic left heart syndrome
        LA89.Y Other specified functionally univentricular heart
        LA89.Z Functionally univentricular heart, unspecified
      LA8A Congenital anomaly of a ventriculo-arterial valve or adjacent regions
        LA8A.0 Congenital anomaly of pulmonary valve
          LA8A.00 Congenital pulmonary valvar stenosis
          LA8A.01 Congenital pulmonary regurgitation
          LA8A.0Y Other specified congenital anomaly of pulmonary valve
          LA8A.0Z Congenital anomaly of pulmonary valve, unspecified
        LA8A.1 Congenital pulmonary atresia
          LA8A.10 Pulmonary atresia with intact ventricular septum
          LA8A.1Y Other specified congenital pulmonary atresia
          LA8A.1Z Congenital pulmonary atresia, unspecified
        LA8A.2 Congenital anomaly of aortic valve
          LA8A.20 Congenital aortic valvar stenosis
          LA8A.21 Congenital aortic regurgitation
          LA8A.22 Bicuspid aortic valve
          LA8A.23 Aortic valvar atresia
          LA8A.24 Unicuspid aortic valve
          LA8A.2Y Other specified congenital anomaly of aortic valve
          LA8A.2Z Congenital anomaly of aortic valve, unspecified
        LA8A.3 Congenital supravalvar aortic stenosis
        LA8A.4 Aneurysm of aortic sinus of Valsalva
        LA8A.5 Congenital subaortic stenosis
        LA8A.6 Congenital subpulmonary stenosis
        LA8A.Y Other specified congenital anomaly of a ventriculo-arterial valve or adjacent regions
        LA8A.Z Congenital anomaly of a ventriculo-arterial valve or adjacent regions, unspecified
      LA8B Congenital anomaly of great arteries including arterial duct
        LA8B.0 Congenital aortopulmonary window
        LA8B.1 Congenital anomaly of pulmonary arterial tree
        LA8B.2 Congenital anomaly of aorta or its branches
          LA8B.21 Coarctation of aorta
          LA8B.22 Interrupted aortic arch
          LA8B.23 Congenital anomaly of descending thoracic or abdominal aorta
          LA8B.24 Congenital anomaly of aortic arch branch
          LA8B.2Y Other specified congenital anomaly of aorta or its branches
          LA8B.2Z Congenital anomaly of aorta or its branches, unspecified
        LA8B.3 Tracheo-oesophageal compressive syndrome
        LA8B.4 Patent arterial duct
        LA8B.Y Other specified congenital anomaly of great arteries including arterial duct
        LA8B.Z Congenital anomaly of great arteries including arterial duct, unspecified
      LA8C Congenital anomaly of coronary artery
        LA8C.0 Anomalous origin of coronary artery from pulmonary arterial tree
        LA8C.1 Anomalous aortic origin or course of coronary artery
        LA8C.2 Congenital coronary arterial fistula
        LA8C.Y Other specified congenital anomaly of coronary artery
        LA8C.Z Congenital anomaly of coronary artery, unspecified
      LA8D Congenital pericardial anomaly
      LA8E Congenital anomaly of atrial septum
        LA8E.0 Patent oval foramen
        LA8E.1 Atrial septal defect within oval fossa
        LA8E.2 Sinus venosus defect
        LA8E.3 Interatrial communication through coronary sinus orifice
        LA8E.Y Other specified congenital anomaly of atrial septum
        LA8E.Z Congenital anomaly of atrial septum, unspecified
      LA8F Congenital anomaly of right atrium
      LA8G Congenital anomaly of left atrium
        LA8G.0 Divided left atrium
        LA8G.Y Other specified congenital anomaly of left atrium
        LA8G.Z Congenital anomaly of left atrium, unspecified
      LA8Y Other specified structural developmental anomaly of heart or great vessels
      LA8Z Structural developmental anomaly of heart or great vessels, unspecified
    LA90 Structural developmental anomalies of the peripheral vascular system
      LA90.0 Capillary malformations
        LA90.00 Hereditary haemorrhagic telangiectasia
        LA90.0Y Other specified capillary malformations
        LA90.0Z Capillary malformations, unspecified
      LA90.1 Lymphatic malformations
        LA90.10 Macrocystic lymphatic malformation
        LA90.11 Microcystic lymphatic malformation
        LA90.12 Lymphatic malformations of certain specified sites
        LA90.13 Cystic hygroma in fetus
        LA90.1Y Other specified lymphatic malformations
        LA90.1Z Lymphatic malformations, unspecified
      LA90.2 Peripheral venous malformations
        LA90.20 Vein of Galen aneurysm
        LA90.21 Congenital portosystemic shunt
        LA90.2Y Other specified peripheral venous malformations
        LA90.2Z Peripheral venous malformations, unspecified
      LA90.3 Peripheral arteriovenous malformations
        LA90.30 Portal vein-hepatic artery fistula
        LA90.31 Arteriovenous malformation of precerebral vessels
        LA90.32 Uterine arteriovenous malformations
        LA90.3Y Other specified peripheral arteriovenous malformations
        LA90.3Z Peripheral arteriovenous malformations, unspecified
      LA90.4 Peripheral arterial malformations
        LA90.40 Congenital renal artery stenosis
        LA90.41 Congenital precerebral nonruptured aneurysm
        LA90.42 Congenital cerebral nonruptured aneurysm
        LA90.4Y Other specified peripheral arterial malformations
        LA90.4Z Peripheral arterial malformations, unspecified
      LA90.5 Pulmonary arteriovenous fistula
      LA90.Y Other specified structural developmental anomalies of the peripheral vascular system
      LA90.Z Structural developmental anomalies of the peripheral vascular system, unspecified
    LA9Y Other specified structural developmental anomalies of the circulatory system
    LA9Z Structural developmental anomalies of the circulatory system, unspecified
  Structural developmental anomalies of the diaphragm, abdominal wall or umbilical cord
    LB00 Structural developmental anomalies of diaphragm
      LB00.0 Congenital diaphragmatic hernia
      LB00.1 Absence of diaphragm
      LB00.Y Other specified structural developmental anomalies of diaphragm
      LB00.Z Structural developmental anomalies of diaphragm, unspecified
    LB01 Omphalocele
    LB02 Gastroschisis
    LB03 Structural developmental anomalies of umbilical cord
      LB03.0 Allantoic duct remnants or cysts
      LB03.1 Single umbilical cord artery
      LB03.Y Other specified structural developmental anomalies of umbilical cord
      LB03.Z Structural developmental anomalies of umbilical cord, unspecified
    LB0Y Other specified structural developmental anomalies of the diaphragm, abdominal wall or umbilical cord
    LB0Z Structural developmental anomalies of the diaphragm, abdominal wall or umbilical cord, unspecified
  Structural developmental anomalies of the digestive tract
    LB10 Structural developmental anomalies of salivary glands or ducts
    LB11 Congenital diverticulum of pharynx
    LB12 Structural developmental anomalies of oesophagus
      LB12.0 Congenital oesophageal web or ring
      LB12.1 Atresia of oesophagus
        LB12.10 Atresia of oesophagus with oesophagobronchial fistula
        LB12.1Y Other specified atresia of oesophagus
        LB12.1Z Atresia of oesophagus, unspecified
      LB12.2 Oesophageal fistula without atresia
      LB12.3 Congenital stenosis or stricture of oesophagus
      LB12.4 Congenital diverticulum of oesophagus
      LB12.5 Congenital dilatation of oesophagus
      LB12.Y Other specified structural developmental anomalies of oesophagus
      LB12.Z Structural developmental anomalies of oesophagus, unspecified
    LB13 Structural developmental anomalies of stomach
      LB13.0 Congenital hypertrophic pyloric stenosis
      LB13.1 Congenital hiatus hernia
      LB13.2 Congenital antral web
      LB13.Y Other specified structural developmental anomalies of stomach
      LB13.Z Structural developmental anomalies of stomach, unspecified
    LB14 Structural developmental anomalies of duodenum
    LB15 Structural developmental anomalies of small intestine
      LB15.0 Meckel diverticulum
      LB15.1 Atresia of small intestine
      LB15.2 Congenital short bowel
      LB15.3 Congenital diverticulitis of small intestine
      LB15.4 Congenital diverticulosis of small intestine
      LB15.5 Congenital diverticulum of small intestine
      LB15.Y Other specified structural developmental anomalies of small intestine
      LB15.Z Structural developmental anomalies of small intestine, unspecified
    LB16 Structural developmental anomalies of large intestine
      LB16.0 Congenital absence, atresia or stenosis of large intestine
      LB16.1 Hirschsprung disease
      LB16.2 Immature ganglionosis of large intestine
      LB16.3 Congenital hypoganglionosis of large intestine
      LB16.Y Other specified structural developmental anomalies of large intestine
      LB16.Z Structural developmental anomalies of large intestine, unspecified
    LB17 Structural developmental anomalies of anal canal
      LB17.0 Anorectal malformations
      LB17.1 Ectopic anus
      LB17.2 Persistent cloaca
      LB17.3 Cloacal exstrophy
      LB17.4 Perineal groove
      LB17.Y Other specified structural developmental anomalies of anal canal
      LB17.Z Structural developmental anomalies of anal canal, unspecified
    LB18 Congenital anomalies of intestinal fixation
    LB1Y Other specified structural developmental anomalies of the digestive tract
    LB1Z Structural developmental anomalies of the digestive tract, unspecified
  Structural developmental anomalies of the liver, biliary tract, pancreas or spleen
    LB20 Structural developmental anomalies of gallbladder, bile ducts or liver
      LB20.0 Structural developmental anomalies of liver
        LB20.00 Fibropolycystic liver disease
        LB20.0Y Other specified structural developmental anomalies of liver
        LB20.0Z Structural developmental anomalies of liver, unspecified
      LB20.1 Structural developmental anomalies of gallbladder
        LB20.10 Agenesis, aplasia or hypoplasia of gallbladder
        LB20.1Y Other specified structural developmental anomalies of gallbladder
        LB20.1Z Structural developmental anomalies of gallbladder, unspecified
      LB20.2 Structural developmental anomalies of bile ducts
        LB20.20 Choledochal cyst
        LB20.21 Biliary atresia
        LB20.22 Congenital stenosis or stricture of bile ducts
        LB20.23 Structural developmental anomalies of cystic duct
        LB20.24 Accessory bile duct
        LB20.2Y Other specified structural developmental anomalies of bile ducts
        LB20.2Z Structural developmental anomalies of bile ducts, unspecified
      LB20.Y Other specified structural developmental anomalies of gallbladder, bile ducts or liver
      LB20.Z Structural developmental anomalies of gallbladder, bile ducts or liver, unspecified
    LB21 Structural developmental anomalies of pancreas
      LB21.0 Annular pancreas
      LB21.1 Pancreas divisum
      LB21.2 Accessory pancreas
      LB21.3 Agenesis-aplasia of pancreas
      LB21.4 Partial agenesis of pancreas
      LB21.5 Hypoplasia of pancreas
      LB21.Y Other specified structural developmental anomalies of pancreas
      LB21.Z Structural developmental anomalies of pancreas, unspecified
    LB22 Structural developmental anomalies of spleen
      LB22.0 Congenital asplenia
      LB22.1 Polysplenia
      LB22.2 Ectopic spleen
      LB22.Y Other specified structural developmental anomalies of spleen
      LB22.Z Structural developmental anomalies of spleen, unspecified
    LB2Y Other specified structural developmental anomalies of the liver, biliary tract, pancreas or spleen
    LB2Z Structural developmental anomalies of the liver, biliary tract, pancreas or spleen, unspecified
  Structural developmental anomalies of the urinary system
    LB30 Structural developmental anomalies of kidneys
      LB30.0 Renal agenesis or other reduction defects of kidney
        LB30.00 Renal agenesis
        LB30.0Y Other specified renal agenesis or other reduction defects of kidney
        LB30.0Z Renal agenesis or other reduction defects of kidney, unspecified
      LB30.1 Renal dysplasia
      LB30.2 Congenital single renal cyst
      LB30.3 Renal tubular dysgenesis
      LB30.4 Oligomeganephronia
      LB30.5 Accessory kidney
      LB30.6 Fusion anomaly of kidneys
        LB30.60 Lobulated kidney
        LB30.61 Fused pelvic kidney
        LB30.62 Horseshoe kidney
        LB30.6Y Other specified fusion anomaly of kidneys
        LB30.6Z Fusion anomaly of kidneys, unspecified
      LB30.7 Ectopic or pelvic kidney
      LB30.8 Medullary sponge kidney
      LB30.9 Multicystic renal dysplasia
      LB30.Y Other specified structural developmental anomalies of kidneys
      LB30.Z Structural developmental anomalies of kidneys, unspecified
    LB31 Structural developmental anomalies of urinary tract
      LB31.0 Congenital hydronephrosis
      LB31.1 Congenital primary megaureter
      LB31.2 Fetal lower urinary tract obstruction
      LB31.3 Exstrophy of urinary bladder
      LB31.4 Congenital diverticulum of urinary bladder
      LB31.5 Duplication of urethra
      LB31.6 Congenital megalourethra
      LB31.7 Megacystis-megaureter
      LB31.8 Atresia or stenosis of ureter
      LB31.9 Agenesis of ureter
      LB31.A Duplication of ureter
      LB31.B Malposition of ureter
      LB31.C Congenital absence of bladder or urethra
      LB31.D Congenital vesico-uretero-renal reflux
      LB31.Y Other specified structural developmental anomalies of urinary tract
      LB31.Z Structural developmental anomalies of urinary tract, unspecified
    LB3Y Other specified structural developmental anomalies of the urinary system
    LB3Z Structural developmental anomalies of the urinary system, unspecified
  Structural developmental anomalies of the female genital system
    LB40 Structural developmental anomalies of vulva
      LB40.0 Absence of vulva
      LB40.1 Embryonic cyst of vulva
      LB40.2 Fusion of labia
      LB40.Y Other specified structural developmental anomalies of vulva
      LB40.Z Structural developmental anomalies of vulva, unspecified
    LB41 Structural developmental anomalies of clitoris
      LB41.0 Agenesis of clitoris
      LB41.1 Duplication of clitoris
      LB41.2 Clitoromegaly
      LB41.Y Other specified structural developmental anomalies of clitoris
      LB41.Z Structural developmental anomalies of clitoris, unspecified
    LB42 Structural developmental anomalies of vagina
      LB42.0 Absence of vagina
      LB42.1 Septate vagina
      LB42.2 Congenital rectovaginal fistula
      LB42.3 Tight hymenal ring
      LB42.4 Imperforate hymen
      LB42.5 Stricture or atresia of vagina
      LB42.Y Other specified structural developmental anomalies of vagina
      LB42.Z Structural developmental anomalies of vagina, unspecified
    LB43 Structural developmental anomalies of cervix uteri
      LB43.0 Embryonic cyst of cervix
      LB43.1 Agenesis or aplasia of cervix
      LB43.Y Other specified structural developmental anomalies of cervix uteri
      LB43.Z Structural developmental anomalies of cervix uteri, unspecified
    LB44 Structural developmental anomalies of uterus, except cervix
      LB44.0 Agenesis or aplasia of uterine body
      LB44.1 Hypoplasia of uterus
      LB44.2 Unicornuate uterus
      LB44.3 Bicornuate uterus
      LB44.4 Septate uterus
      LB44.5 Congenital fistulae between uterus and digestive and urinary tracts
      LB44.6 Uterovaginal malformation due to diethylstilbestrol syndrome
      LB44.Y Other specified structural developmental anomalies of uterus, except cervix
      LB44.Z Structural developmental anomalies of uterus, except cervix, unspecified
    LB45 Structural developmental anomalies of ovaries, fallopian tubes or broad ligaments
      LB45.0 Congenital absence of ovary
      LB45.1 46,XX gonadal dysgenesis
      LB45.2 Developmental ovarian cyst
      LB45.3 Congenital torsion of ovary
      LB45.4 Accessory ovary
      LB45.5 Congenital absence of fallopian tube
      LB45.6 Atresia of fallopian tube
      LB45.7 Accessory fallopian tube
      LB45.8 Embryonic cyst of fallopian tube
      LB45.9 Embryonic cyst of broad ligament
      LB45.Y Other specified structural developmental anomalies of ovaries, fallopian tubes or broad ligaments
      LB45.Z Structural developmental anomalies of ovaries, fallopian tubes or broad ligaments, unspecified
    LB4Y Other specified structural developmental anomalies of the female genital system
    LB4Z Structural developmental anomalies of the female genital system, unspecified
  Structural developmental anomalies of the male genital system
    LB50 Micropenis or penis agenesis
    LB51 Anorchia or microorchidia
    LB52 Cryptorchidism
      LB52.0 Ectopic testis
      LB52.1 Undescended testicle, unilateral
      LB52.2 Undescended testicle, bilateral
      LB52.Y Other specified cryptorchidism
      LB52.Z Cryptorchidism, unspecified
    LB53 Hypospadias
      LB53.0 Hypospadias, balanic
        LB53.00 Hypospadias, coronal
        LB53.01 Hypospadias, glandular
        LB53.0Y Other specified hypospadias, balanic
        LB53.0Z Hypospadias, balanic, unspecified
      LB53.1 Hypospadias, penile
      LB53.2 Hypospadias, penoscrotal
      LB53.3 Hypospadias, scrotal
      LB53.4 Hypospadias, perineal
      LB53.Y Other specified hypospadias
      LB53.Z Hypospadias, unspecified
    LB54 Congenital chordee
    LB55 Epispadias
    LB56 Bifid scrotum
    LB57 Agenesis of vas deferens
    LB58 Polyorchidism
    LB59 Hypoplasia of testis or scrotum
    LB5Y Other specified structural developmental anomalies of the male genital system
    LB5Z Structural developmental anomalies of the male genital system, unspecified
  Structural developmental anomalies of the breast
    LB60 Breast aplasia
    LB61 Absent nipple
    LB62 Supernumerary breasts
    LB63 Accessory nipple
    LB6Y Other specified structural developmental anomalies of the breast
    LB6Z Structural developmental anomalies of the breast, unspecified
  Structural developmental anomalies of the skeleton
    LB70 Structural developmental anomalies of cranium
      LB70.0 Craniosynostosis
        LB70.00 Plagiocephaly
        LB70.0Y Other specified craniosynostosis
        LB70.0Z Craniosynostosis, unspecified
      LB70.1 Wormian bones
      LB70.2 J-shaped sella turcica
      LB70.3 Macrocephaly
      LB70.Y Other specified structural developmental anomalies of cranium
      LB70.Z Structural developmental anomalies of cranium, unspecified
    LB71 Structural developmental anomalies of facial bones
      LB71.0 Hypotelorism
      LB71.1 Hypertelorism
      LB71.Y Other specified structural developmental anomalies of facial bones
      LB71.Z Structural developmental anomalies of facial bones, unspecified
    LB72 Structural developmental anomalies of shoulder girdle
      LB72.0 Cervical rib
      LB72.1 Sprengel deformity
      LB72.2 Deformation of scapula
      LB72.Y Other specified structural developmental anomalies of shoulder girdle
      LB72.Z Structural developmental anomalies of shoulder girdle, unspecified
    LB73 Structural developmental anomalies of spine or bony thorax
      LB73.0 Occult spinal dysraphism
      LB73.1 Structural developmental anomalies of chest wall
        LB73.10 Poland syndrome
        LB73.11 Bifid rib
        LB73.12 Accessory rib
        LB73.13 Structural developmental anomalies of sternum
        LB73.1Y Other specified structural developmental anomalies of chest wall
        LB73.1Z Structural developmental anomalies of chest wall, unspecified
      LB73.2 Structural developmental anomalies of spine
        LB73.20 Klippel-Feil anomaly
        LB73.21 Occipitalisation of atlas
        LB73.22 Atlanto-axial instability or subluxation
        LB73.23 Aplasia or hypoplasia of the odontoid process of axis
        LB73.24 Segmentation anomalies of vertebrae
        LB73.25 Congenital scoliosis due to congenital bony malformation
        LB73.26 Sacralisation of the last lumbar vertebra
        LB73.27 Lumbarisation of the first sacral vertebra
        LB73.28 Sacrum agenesis or hypoplasia
        LB73.29 Caudal appendage
        LB73.2A Congenital spondylolisthesis
        LB73.2Y Other specified structural developmental anomalies of spine
        LB73.2Z Structural developmental anomalies of spine, unspecified
      LB73.Y Other specified structural developmental anomalies of spine or bony thorax
      LB73.Z Structural developmental anomalies of spine or bony thorax, unspecified
    LB74 Structural developmental anomalies of pelvic girdle
      LB74.0 Developmental dysplasia of hip
      LB74.1 Congenital subluxation of hip
      LB74.2 Unstable hip
      LB74.3 Congenital coxa vara
      LB74.4 Congenital coxa valga
      LB74.5 Wide symphysis pubis
      LB74.Y Other specified structural developmental anomalies of pelvic girdle
      LB74.Z Structural developmental anomalies of pelvic girdle, unspecified
    LB75 Brachydactyly
      LB75.0 Brachydactyly of fingers
      LB75.1 Brachydactyly of toes
      LB75.2 Symbrachydactyly of hands or feet
      LB75.Y Other specified brachydactyly
      LB75.Z Brachydactyly, unspecified
    LB76 Triphalangeal thumb
    LB77 Hyperphalangy
    LB78 Polydactyly
      LB78.0 Polydactyly of the thumb
      LB78.1 Polysyndactyly
      LB78.2 Postaxial polydactyly of fingers
      LB78.3 Polydactyly of toes
      LB78.Y Other specified polydactyly
      LB78.Z Polydactyly, unspecified
    LB79 Syndactyly
      LB79.0 Fused fingers
      LB79.1 Webbed fingers
      LB79.2 Fused toes
      LB79.3 Webbed toes
      LB79.Y Other specified syndactyly
      LB79.Z Syndactyly, unspecified
    Congenital deformities of fingers or toes
      LB80 Congenital deformities of fingers
        LB80.0 Clinodactyly of fingers
        LB80.2 Radial deviation of fingers
        LB80.Y Other specified congenital deformities of fingers
        LB80.Z Congenital deformities of fingers, unspecified
      LB81 Congenital deformities of toes
        LB81.0 Clinodactyly of toes
        LB81.Y Other specified congenital deformities of toes
        LB81.Z Congenital deformities of toes, unspecified
    LB90 Joint formation defects
      LB90.0 Humero-radio-ulnar synostosis
      LB90.1 Humero-radial synostosis
      LB90.2 Humero-ulnar synostosis
      LB90.3 Radio-ulnar synostosis
      LB90.4 Madelung deformity
      LB90.5 Congenital digital clubbing
      LB90.6 Tibio-fibular synostosis
      LB90.7 Cubitus valgus
      LB90.8 Cubitus varus
      LB90.Y Other specified joint formation defects
      LB90.Z Joint formation defects, unspecified
    LB91 Congenital shoulder dislocation
    LB92 Congenital elbow dislocation
    LB93 Congenital knee dislocation
      LB93.0 Congenital genu recurvatum
      LB93.1 Congenital genu flexum
      LB93.Y Other specified congenital knee dislocation
      LB93.Z Congenital knee dislocation, unspecified
    LB94 Congenital patella dislocation
    LB95 Patella aplasia or hypoplasia
    LB96 Congenital bowing of long bones
      LB96.0 Congenital bowing of femur
      LB96.1 Congenital bowing of tibia
      LB96.Y Other specified congenital bowing of long bones
      LB96.Z Congenital bowing of long bones, unspecified
    LB97 Limb overgrowth
      LB97.0 Macrodactyly of fingers
      LB97.1 Macrodactyly of toes
      LB97.2 Upper limb hypertrophy
      LB97.3 Lower limb hypertrophy
      LB97.Y Other specified limb overgrowth
      LB97.Z Limb overgrowth, unspecified
    LB98 Congenital deformities of feet
      LB98.0 Congenital varus deformities of feet
        LB98.00 Talipes equinovarus
        LB98.01 Talipes calcaneovarus
        LB98.02 Metatarsus varus
        LB98.0Y Other specified congenital varus deformities of feet
        LB98.0Z Congenital varus deformities of feet, unspecified
      LB98.1 Congenital pes planus
      LB98.2 Congenital valgus deformities of feet
        LB98.20 Congenital hallux valgus
        LB98.21 Metatarsus valgus
        LB98.22 Talipes calcaneovalgus
        LB98.2Y Other specified congenital valgus deformities of feet
        LB98.2Z Congenital valgus deformities of feet, unspecified
      LB98.3 Congenital pes cavus
      LB98.4 Congenital vertical talus
      LB98.5 Congenital hammer toe
      LB98.Y Other specified congenital deformities of feet
      LB98.Z Congenital deformities of feet, unspecified
    LB99 Reduction defects of upper limb
      LB99.0 Amelia of upper limb
      LB99.1 Humeral agenesis or hypoplasia
      LB99.2 Radial hemimelia
      LB99.3 Ulnar hemimelia
      LB99.4 Congenital absence of upper arm or forearm with hand present
      LB99.5 Congenital absence of both forearm and hand
      LB99.6 Acheiria
      LB99.7 Adactyly of hands
      LB99.8 Split hand
      LB99.Y Other specified reduction defects of upper limb
      LB99.Z Reduction defects of upper limb, unspecified
    LB9A Reduction defects of lower limb
      LB9A.0 Amelia of lower limb
      LB9A.1 Tibial hemimelia
      LB9A.2 Fibular hemimelia
      LB9A.3 Congenital absence of thigh or lower leg with foot present
      LB9A.4 Apodia
      LB9A.5 Adactyly of feet
      LB9A.6 Split foot
      LB9A.7 Congenital absence of both lower leg and foot
      LB9A.8 Femoral agenesis or hypoplasia
      LB9A.Y Other specified reduction defects of lower limb
      LB9A.Z Reduction defects of lower limb, unspecified
    LB9B Reduction defects of upper and lower limbs
    LB9Y Other specified structural developmental anomalies of the skeleton
    LB9Z Structural developmental anomalies of the skeleton, unspecified
  Structural developmental anomalies of the skin
    Developmental hamartomata of the epidermis and epidermal appendages
      LC00 Keratinocytic epidermal hamartoma
        LC00.0 Epidermal naevus
        LC00.Y Other specified keratinocytic epidermal hamartoma
        LC00.Z Keratinocytic epidermal hamartoma, unspecified
      LC01 Pilosebaceous hamartoma
      LC02 Complex epidermal hamartoma
      LC0Y Other specified developmental hamartomata of the epidermis and epidermal appendages
    Developmental anomalies of skin pigmentation
      LC10 Dermal melanocytosis
      LC1Y Other specified developmental anomalies of skin pigmentation
    Hamartomata derived from dermal connective tissue
      LC20 Connective tissue hamartoma
      LC2Y Other specified hamartomata derived from dermal connective tissue
    Developmental defects of hair or nails
      LC30 Developmental defects of hair or hair growth
      LC31 Developmental defects of the nail apparatus
    LC40 Dermoid cyst
    Developmental anomalies of cutaneous vasculature
      LC50 Developmental capillary vascular malformations of the skin
        LC50.0 Salmon patch
        LC50.1 Port-wine stain
        LC50.Y Other specified developmental capillary vascular malformations of the skin
      LC51 Developmental venous malformations involving the skin
      LC52 Complex or combined developmental vascular malformations involving the skin
      LC5Y Other specified developmental anomalies of cutaneous vasculature
      LC5Z Developmental anomalies of cutaneous vasculature, unspecified
    Congenital anomalies of skin development
      LC60 Aplasia cutis congenita
    LC7Y Other specified structural developmental anomalies of the skin
    LC7Z Structural developmental anomalies of the skin, unspecified
  Structural developmental anomalies of the adrenal glands
    LC80 Congenital adrenal hypoplasia
    LC8Y Other specified structural developmental anomalies of the adrenal glands
    LC8Z Structural developmental anomalies of the adrenal glands, unspecified
  LD0Y Other specified structural developmental anomalies primarily affecting one body system
  LD0Z Structural developmental anomalies primarily affecting one body system, unspecified
Multiple developmental anomalies or syndromes
  LD20 Syndromes with central nervous system anomalies as a major feature
    LD20.0 Syndromes with cerebellar anomalies as a major feature
      LD20.00 Joubert syndrome
      LD20.01 Pontocerebellar hypoplasia
      LD20.0Y Other specified syndromes with cerebellar anomalies as a major feature
      LD20.0Z Syndromes with cerebellar anomalies as a major feature, unspecified
    LD20.1 Syndromes with lissencephaly as a major feature
    LD20.2 Syndromes with microcephaly as a major feature
    LD20.3 Syndromes with holoprosencephaly as a major feature
    LD20.4 Syndromes with brain calcifications as a major feature
    LD20.Y Other specified syndromes with central nervous system anomalies as a major feature
    LD20.Z Syndromes with central nervous system anomalies as a major feature, unspecified
  LD21 Syndromes with eye anomalies as a major feature
    LD21.0 Syndromes with microphthalmia as a major feature
    LD21.Y Other specified syndromes with eye anomalies as a major feature
    LD21.Z Syndromes with eye anomalies as a major feature, unspecified
  LD22 Syndromes with dental anomalies as a major feature
  LD23 Syndromes with vascular anomalies as a major feature
  LD24 Syndromes with skeletal anomalies as a major feature
    LD24.0 Syndromes with micromelia
      LD24.00 Achondroplasia
      LD24.01 Hypochondroplasia
      LD24.02 Thanatophoric dysplasia
      LD24.03 Diastrophic dysplasia
      LD24.04 Chondrodysplasia punctata
      LD24.0Y Other specified syndromes with micromelia
      LD24.0Z Syndromes with micromelia, unspecified
    LD24.1 Bone diseases with increased bone density
      LD24.10 Osteopetrosis
      LD24.11 Osteopoikilosis
      LD24.1Y Other specified bone diseases with increased bone density
      LD24.1Z Bone diseases with increased bone density, unspecified
    LD24.2 Bone diseases with disorganised development of skeletal components
      LD24.20 Multiple osteochondromas
      LD24.21 Exostoses with anetodermia and brachydactyly type E
      LD24.22 Cherubism
      LD24.23 Yunis-Varon disease
      LD24.2Y Other specified bone diseases with disorganised development of skeletal components
      LD24.2Z Bone diseases with disorganised development of skeletal components, unspecified
    LD24.3 Spondyloepiphyseal or spondyloepimetaphyseal dysplasias
    LD24.4 Spondylometaphyseal dysplasias
    LD24.5 Spondylodysplastic dysplasias
      LD24.50 Achondrogenesis
      LD24.51 Hypochondrogenesis
      LD24.5Y Other specified spondylodysplastic dysplasias
      LD24.5Z Spondylodysplastic dysplasias, unspecified
    LD24.6 Multiple epiphyseal dysplasia or pseudoachondroplasia
      LD24.60 Pseudoachondroplasia
      LD24.61 Multiple epiphyseal dysplasias
      LD24.6Y Other specified multiple epiphyseal dysplasia or pseudoachondroplasia
    LD24.7 Multiple metaphyseal dysplasias
    LD24.8 Acromelic dysplasias
      LD24.80 Langer-Giedion syndrome
      LD24.8Y Other specified acromelic dysplasias
      LD24.8Z Acromelic dysplasias, unspecified
    LD24.9 Acromesomelic dysplasias
    LD24.A Mesomelic or rhizomesomelic dysplasias
    LD24.B Short rib syndromes
      LD24.B0 Short rib-polydactyly syndrome
      LD24.B1 Asphyxiating thoracic dystrophy
      LD24.BY Other specified short rib syndromes
      LD24.BZ Short rib syndromes, unspecified
    LD24.C Bent bone dysplasias
    LD24.D Slender bone dysplasias
    LD24.E Bone dysplasias with multiple joint dislocations
    LD24.F Progressive ossification of skin, skeletal muscle, fascia, tendons or ligaments
    LD24.G Syndromic craniosynostoses
      LD24.G0 Pfeiffer syndrome
      LD24.G1 Crouzon disease
      LD24.G2 Apert syndrome
      LD24.GY Other specified syndromic craniosynostoses
      LD24.GZ Syndromic craniosynostoses, unspecified
    LD24.H Dysostoses with predominant vertebral and costal involvement
    LD24.J Patellar dysostoses
      LD24.J0 Nail-patella syndrome
      LD24.JY Other specified patellar dysostoses
      LD24.JZ Patellar dysostoses, unspecified
    LD24.K Genetic bone diseases with decreased bone density
      LD24.K0 Osteogenesis imperfecta
      LD24.KY Other specified genetic bone diseases with decreased bone density
      LD24.KZ Genetic bone diseases with decreased bone density, unspecified
    LD24.Y Other specified syndromes with skeletal anomalies as a major feature
    LD24.Z Syndromes with skeletal anomalies as a major feature, unspecified
  LD25 Syndromes with face or limb anomalies as a major feature
    LD25.0 Oromandibular-limb anomaly syndrome
      LD25.00 Oral-facial-digital syndrome
      LD25.0Y Other specified oromandibular-limb anomaly syndrome
      LD25.0Z Oromandibular-limb anomaly syndrome, unspecified
    LD25.1 Fronto-otopalatodigital syndromes
    LD25.2 Acrofacial dysostoses
    LD25.3 Craniofacial dysostoses
    LD25.Y Other specified syndromes with face or limb anomalies as a major feature
    LD25.Z Syndromes with face or limb anomalies as a major feature, unspecified
  LD26 Syndromes with limb anomalies as a major feature
    LD26.0 Combined reduction defects of upper and lower limbs
    LD26.1 Complex brachydactylies
    LD26.2 Syndromes with limb duplication, polydactyly, syndactyly or triphalangism
    LD26.3 Syndromes with synostoses of limbs
    LD26.4 Arthrogryposis syndromes
      LD26.40 Multiple pterygium syndrome
      LD26.41 Arthrogryposis multiplex congenita
      LD26.4Y Other specified arthrogryposis syndromes
      LD26.4Z Arthrogryposis syndromes, unspecified
    LD26.5 Constriction rings
    LD26.6 Congenital vascular bone syndromes
      LD26.60 Angio-osteohypertrophic syndrome
      LD26.6Y Other specified congenital vascular bone syndromes
      LD26.6Z Congenital vascular bone syndromes, unspecified
    LD26.Y Other specified syndromes with limb anomalies as a major feature
    LD26.Z Syndromes with limb anomalies as a major feature, unspecified
  LD27 Syndromes with skin or mucosal anomalies as a major feature
    LD27.0 Ectodermal dysplasia syndromes
      LD27.00 Incontinentia pigmenti
      LD27.01 Cronkhite-Canada syndrome
      LD27.02 Hypohidrotic ectodermal dysplasia
      LD27.03 Hidrotic ectodermal dysplasia, Clouston type
      LD27.0Y Other specified ectodermal dysplasia syndromes
      LD27.0Z Ectodermal dysplasia syndrome, unspecified
    LD27.1 Xeroderma pigmentosum
    LD27.2 Syndromic ichthyosis
    LD27.3 Genetic syndromes with hypertrichosis
    LD27.4 Genetic syndromes affecting nails
    LD27.5 Genetic hamartoneoplastic syndromes affecting the skin
    LD27.6 Genetic lipodystrophy
      LD27.60 Congenital generalised lipodystrophy
      LD27.6Z Genetic lipodystrophy, unspecified
    LD27.Y Other specified syndromes with skin or mucosal anomalies as a major feature
    LD27.Z Syndromes with skin or mucosal anomalies as a major feature, unspecified
  LD28 Syndromes with connective tissue involvement as a major feature
    LD28.0 Marfan syndrome or Marfan-related disorders
      LD28.00 Congenital contractural arachnodactyly
      LD28.01 Marfan syndrome
      LD28.0Y Other specified Marfan syndrome or Marfan-related disorders
      LD28.0Z Marfan syndrome or Marfan-related disorders, unspecified
    LD28.1 Ehlers-Danlos syndrome
      LD28.10 Ehlers-Danlos syndrome, classical type
      LD28.1Y Other specified types of Ehlers-Danlos syndrome
      LD28.1Z Ehlers-Danlos syndrome, unspecified
    LD28.2 Genetically-determined cutis laxa
    LD28.Y Other specified syndromes with connective tissue involvement as a major feature
    LD28.Z Syndromes with connective tissue involvement as a major feature, unspecified
  LD29 Syndromes with obesity as a major feature
  LD2A Malformative disorders of sex development
    LD2A.0 Ovotesticular disorder of sex development
    LD2A.1 46,XY gonadal dysgenesis
    LD2A.2 Testicular agenesis
    LD2A.3 46,XY disorder of sex development due to a defect in testosterone metabolism
    LD2A.4 46,XY disorder of sex development due to androgen resistance
    LD2A.Y Other specified malformative disorders of sex development
    LD2A.Z Malformative disorders of sex development, unspecified
  LD2B Syndromes with premature ageing appearance as a major feature
  LD2C Overgrowth syndromes
  LD2D Phakomatoses or hamartoneoplastic syndromes
    LD2D.0 Peutz-Jeghers syndrome
    LD2D.1 Neurofibromatoses
      LD2D.10 Neurofibromatosis type 1
      LD2D.11 Neurofibromatosis type 2
      LD2D.12 Neurofibromatosis type 3
      LD2D.1Y Other specified neurofibromatoses
      LD2D.1Z Neurofibromatosis, unspecified
    LD2D.2 Tuberous sclerosis
    LD2D.3 Gardner syndrome
    LD2D.4 Gorlin syndrome
    LD2D.Y Other specified phakomatoses or hamartoneoplastic syndromes
    LD2D.Z Phakomatoses or hamartoneoplastic syndromes, unspecified
  LD2E Syndromes with structural anomalies due to inborn errors of metabolism
  LD2F Syndromes with multiple structural anomalies, without predominant body system involvement
    LD2F.0 Toxic or drug-related embryofetopathies
      LD2F.00 Fetal alcohol syndrome
      LD2F.01 Fetal hydantoin syndrome
      LD2F.02 Embryofetopathy due to oral anticoagulant therapy
      LD2F.03 Fetal Valproate Spectrum Disorder
      LD2F.0Y Other specified toxic or drug-related embryofetopathies
      LD2F.0Z Toxic or drug-related embryofetopathies, unspecified
    LD2F.1 Syndromes with multiple structural anomalies, not of environmental origin
      LD2F.10 Prune belly syndrome
      LD2F.11 VATER association
      LD2F.12 Sirenomelia
      LD2F.13 Meckel-Gruber syndrome
      LD2F.14 MURCS association
      LD2F.15 Noonan syndrome
      LD2F.16 Otomandibular dysplasia
      LD2F.1Y Other specified syndromes with multiple structural anomalies, not of environmental origin
      LD2F.1Z Syndromes with multiple structural anomalies, not of environmental origin, unspecified
    LD2F.Y Other specified syndromes with multiple structural anomalies, without predominant body system involvement
    LD2F.Z Syndromes with multiple structural anomalies, without predominant body system involvement, unspecified
  LD2G Conjoined twins
  LD2H Syndromic genetic deafness
    LD2H.0 Fraser syndrome
    LD2H.1 Neuropathy with hearing impairment
    LD2H.2 Progressive deafness with stapes fixation
    LD2H.3 Waardenburg-Shah syndrome
    LD2H.4 Usher syndrome
    LD2H.Y Other specified syndromic genetic deafness
    LD2H.Z Syndromic genetic deafness, unspecified
  LD2Y Other specified multiple developmental anomalies or syndromes
  LD2Z Multiple developmental anomalies or syndromes, unspecified
Chromosomal anomalies, excluding gene mutations
  LD40 Complete trisomies of the autosomes
    LD40.0 Complete trisomy 21
    LD40.1 Complete trisomy 13
    LD40.2 Complete trisomy 18
    LD40.Y Other specified complete trisomies of the autosomes
    LD40.Z Complete trisomies of the autosomes, unspecified
  LD41 Duplications of the autosomes
    LD41.0 Duplications of chromosome 1
      LD41.00 Duplications of the long arm of chromosome 1
      LD41.01 Duplications of the short arm of chromosome 1
      LD41.0Y Other specified duplications of chromosome 1
      LD41.0Z Duplications of chromosome 1, unspecified
    LD41.1 Duplications of chromosome 2
      LD41.10 Duplications of the long arm of chromosome 2
      LD41.11 Duplications of the short arm of chromosome 2
      LD41.1Y Other specified duplications of chromosome 2
      LD41.1Z Duplications of chromosome 2, unspecified
    LD41.2 Duplications of chromosome 3
      LD41.20 Duplications of the long arm of chromosome 3
      LD41.21 Duplications of the short arm of chromosome 3
      LD41.2Y Other specified duplications of chromosome 3
      LD41.2Z Duplications of chromosome 3, unspecified
    LD41.3 Duplications of chromosome 4
      LD41.30 Duplications of the long arm of chromosome 4
      LD41.31 Duplications of the short arm of chromosome 4
      LD41.3Y Other specified duplications of chromosome 4
      LD41.3Z Duplications of chromosome 4, unspecified
    LD41.4 Duplications of chromosome 5
      LD41.40 Duplications of the long arm of chromosome 5
      LD41.41 Duplications of the short arm of chromosome 5
      LD41.4Y Other specified duplications of chromosome 5
      LD41.4Z Duplications of chromosome 5, unspecified
    LD41.5 Duplications of chromosome 6
      LD41.50 Duplications of the long arm of chromosome 6
      LD41.51 Duplications of the short arm of chromosome 6
      LD41.5Y Other specified duplications of chromosome 6
      LD41.5Z Duplications of chromosome 6, unspecified
    LD41.6 Duplications of chromosome 7
      LD41.60 Duplications of the long arm of chromosome 7
      LD41.61 Duplications of the short arm of chromosome 7
      LD41.6Y Other specified duplications of chromosome 7
      LD41.6Z Duplications of chromosome 7, unspecified
    LD41.7 Duplications of chromosome 8
      LD41.70 Duplications of the long arm of chromosome 8
      LD41.71 Duplications of the short arm of chromosome 8
      LD41.7Y Other specified duplications of chromosome 8
      LD41.7Z Duplications of chromosome 8, unspecified
    LD41.8 Duplications of chromosome 9
      LD41.80 Duplications of the long arm of chromosome 9
      LD41.81 Duplications of the short arm of chromosome 9
      LD41.8Y Other specified duplications of chromosome 9
      LD41.8Z Duplications of chromosome 9, unspecified
    LD41.9 Duplications of chromosome 10
      LD41.90 Duplications of the long arm of chromosome 10
      LD41.91 Duplications of the short arm of chromosome 10
      LD41.9Y Other specified duplications of chromosome 10
      LD41.9Z Duplications of chromosome 10, unspecified
    LD41.A Duplications of chromosome 11
    LD41.B Duplications of chromosome 12
      LD41.B0 Duplications of the long arm of chromosome 12
      LD41.B1 Duplications of the short arm of chromosome 12
      LD41.BY Other specified duplications of chromosome 12
      LD41.BZ Duplications of chromosome 12, unspecified
    LD41.C Duplications of chromosome 13
    LD41.D Duplications of chromosome 14
    LD41.E Duplications of chromosome 15
    LD41.F Duplications of chromosome 16
      LD41.F0 Duplications of the long arm of chromosome 16
      LD41.F1 Duplications of the short arm of chromosome 16
      LD41.FY Other specified duplications of chromosome 16
      LD41.FZ Duplications of chromosome 16, unspecified
    LD41.G Duplications of chromosome 17
      LD41.G0 Duplications of the long arm of chromosome 17
      LD41.G1 Duplications of the short arm of chromosome 17
      LD41.GY Other specified duplications of chromosome 17
      LD41.GZ Duplications of chromosome 17, unspecified
    LD41.H Duplications of chromosome 18
      LD41.H0 Duplications of the long arm of chromosome 18
      LD41.H1 Duplications of the short arm of chromosome 18
      LD41.HY Other specified duplications of chromosome 18
      LD41.HZ Duplications of chromosome 18, unspecified
    LD41.J Duplications of chromosome 19
      LD41.J0 Duplications of the long arm of chromosome 19
      LD41.J1 Duplications of the short arm of chromosome 19
      LD41.JY Other specified duplications of chromosome 19
      LD41.JZ Duplications of chromosome 19, unspecified
    LD41.K Duplications of chromosome 20
      LD41.K0 Duplications of the long arm of chromosome 20
      LD41.K1 Duplications of the short arm of chromosome 20
      LD41.KY Other specified duplications of chromosome 20
      LD41.KZ Duplications of chromosome 20, unspecified
    LD41.L Duplications of chromosome 21
    LD41.M Duplications of chromosome 22
    LD41.N Extra ring or dicentric chromosomes
    LD41.P Duplications with other complex rearrangements
    LD41.Q Extra marker chromosomes
    LD41.Y Other specified duplications of the autosomes
    LD41.Z Duplications of the autosomes, unspecified
  LD42 Polyploidies
    LD42.0 Triploidy
    LD42.1 Tetraploidy
    LD42.Y Other specified polyploidies
    LD42.Z Polyploidies, unspecified
  LD43 Complete monosomies of the autosomes
    LD43.0 Complete monosomy of autosome
    LD43.1 Mosaic monosomy of autosome
    LD43.Y Other specified complete monosomies of the autosomes
    LD43.Z Complete monosomies of the autosomes, unspecified
  LD44 Deletions of the autosomes
    LD44.1 Deletions of chromosome 1
      LD44.10 Deletions of the long arm of chromosome 1
      LD44.11 Deletions of the short arm of chromosome 1
      LD44.1Y Other specified deletions of chromosome 1
      LD44.1Z Deletions of chromosome 1, unspecified
    LD44.2 Deletions of chromosome 2
      LD44.20 Deletions of the long arm of chromosome 2
      LD44.21 Deletions of the short arm of chromosome 2
      LD44.2Y Other specified deletions of chromosome 2
      LD44.2Z Deletions of chromosome 2, unspecified
    LD44.3 Deletions of chromosome 3
      LD44.30 Deletions of the long arm of chromosome 3
      LD44.31 Deletions of the short arm of chromosome 3
      LD44.3Y Other specified deletions of chromosome 3
      LD44.3Z Deletions of chromosome 3, unspecified
    LD44.4 Deletions of chromosome 4
      LD44.40 Deletions of the long arm of chromosome 4
      LD44.41 Deletions of the short arm of chromosome 4
      LD44.4Y Other specified deletions of chromosome 4
      LD44.4Z Deletions of chromosome 4, unspecified
    LD44.5 Deletions of chromosome 5
      LD44.50 Deletions of the long arm of chromosome 5
      LD44.51 Deletions of the short arm of chromosome 5
      LD44.5Y Other specified deletions of chromosome 5
      LD44.5Z Deletions of chromosome 5, unspecified
    LD44.6 Deletions of chromosome 6
      LD44.60 Deletions of the long arm of chromosome 6
      LD44.61 Deletions of the short arm of chromosome 6
      LD44.6Y Other specified deletions of chromosome 6
      LD44.6Z Deletions of chromosome 6, unspecified
    LD44.7 Deletions of chromosome 7
      LD44.70 Deletions of the long arm of chromosome 7
      LD44.71 Deletions of the short arm of chromosome 7
      LD44.7Y Other specified deletions of chromosome 7
      LD44.7Z Deletions of chromosome 7, unspecified
    LD44.8 Deletions of chromosome 8
      LD44.80 Deletions of the long arm of chromosome 8
      LD44.81 Deletions of the short arm of chromosome 8
      LD44.8Y Other specified deletions of chromosome 8
      LD44.8Z Deletions of chromosome 8, unspecified
    LD44.9 Deletions of chromosome 9
      LD44.90 Deletions of the long arm of chromosome 9
      LD44.91 Deletions of the short arm of chromosome 9
      LD44.9Y Other specified deletions of chromosome 9
      LD44.9Z Deletions of chromosome 9, unspecified
    LD44.A Deletions of chromosome 10
      LD44.A0 Deletions of the long arm of chromosome 10
      LD44.A1 Deletions of the short arm of chromosome 10
      LD44.AY Other specified deletions of chromosome 10
      LD44.AZ Deletions of chromosome 10, unspecified
    LD44.B Deletions of chromosome 11
      LD44.B0 Deletions of the long arm of chromosome 11
      LD44.B1 Deletions of the short arm of chromosome 11
      LD44.BY Other specified deletions of chromosome 11
      LD44.BZ Deletions of chromosome 11, unspecified
    LD44.C Deletions of chromosome 12
      LD44.C0 Deletions of the long arm of chromosome 12
